COA2 (SGD:S000028527)
GO-CAM causal activity model. Organism: Saccharomyces cerevisiae S288C.

Annotated activities:
- COA2 acts in mitochondrial respiratory chain complex IV assembly [PMID 18541668]
- COA2 has no recorded molecular function [GO_REF:0000015]
Other statements:
- COA2 (located in mitochondrial matrix) [PMID 18541668]